Relations of Homo sapiens MAP1LC3BP1 in Comparative Toxicogenomics Database, through Pathway Commons
Pathway Commons computed the links between genes from records about chemicals. Many just mean that two genes share a chemical or a treatment in the cited papers.

MAP1LC3BP1 has its expression controlled by INS [PMID 28628672].
MAP1LC3BP1 is affected by 3-isobutyl-1-methyl-7H-xanthine [PMID 28628672]; bisphenol A [PMID 28628672]; butanal [PMID 26079696]; dexamethasone [PMID 28628672]; indometacin [PMID 28628672]; urethane [PMID 28818685].